MNXR130885: xanthine oxidase

Reaction: 7,9-Dihydropurin-8-one 2'-deoxyribonucleoside (MNXM166654) + H2O2 (MNXM732620) = Purine 2'-deoxyribonucleoside (MNXM734513) + O2 (MNXM735438) + H2O (WATER)
Not balanced or not checked.
Compounds:
- 7,9-Dihydropurin-8-one 2'-deoxyribonucleoside (MNXM166654; sabiorkM:27143)
- H2O2 (MNXM732620; chebi:16240), H2O2, charge 0, SMILES [H]OO[H]
- Purine 2'-deoxyribonucleoside (MNXM734513; sabiorkM:27144)
- O2 (MNXM735438; chebi:15379), O2, charge 0, SMILES O=O
- H2O (WATER; mnx:WATER), H2O, charge 0, SMILES [H]O[H]
EC numbers: 1.17.3.2 (xanthine oxidase)

The same reaction in each source database:
- SABIO-RK 11888: H2O + O2 + Purine 2'-deoxyribonucleoside = H2O2 + 7,9-Dihydropurin-8-one 2'-deoxyribonucleoside
